BIO1 Scer pimeloyl-CoA synthetase involved in biotin biosynthesis
Organism: Saccharomyces cerevisiae S288C
Type: Gene Ontology causal activity model
Gene products: BIO1

Activities:
1. 6-carboxyhexanoate-CoA ligase activity, enabled by BIO1 [sequence similarity: PMID 18073433]
   occurs in: cellular_component [GO_REF:0000015]
   part of: biotin biosynthetic process [PMID 18073433]